Cefmetazole
Homo sapiens, Comparative Toxicogenomics Database, MeSH D015311

Interactions in context:
- ABCC4 protein results in increased transport of Cefmetazole (PMID 17939016)
